Enzyme: hydroxylamine oxidase (cytochrome)
EC 1.7.3.6
Class: Oxidoreductases > Acting on other nitrogenous compounds as donors > With oxygen as acceptor
Systematic name: hydroxylamine:oxygen oxidoreductase
Also called: HAO (ambiguous); hydroxylamine oxidoreductase (ambiguous); hydroxylamine oxidase (misleading)

Reaction:
  hydroxylamine + O2 = nitrite + H2O + H+ (overall reaction)
  (1a) hydroxylamine + 2 ferricytochrome c = nitroxyl + 2 ferrocytochrome c + 2 H+
  (1b) nitroxyl + 2 ferrocytochrome c + O2 + H+ = nitrite + 2 ferricytochrome c + H2O (spontaneous)

Reactions in KEGG:
  Hydroxylamine + Oxygen <=> Nitrite + H2O + H+ (R10230)
  Hydroxylamine + 2 Ferricytochrome c <=> Nitroxyl + 2 Ferrocytochrome c + 2 H+ (R10913)
  Nitroxyl + 2 Ferrocytochrome c + Oxygen + H+ <=> Nitrite + 2 Ferricytochrome c + H2O (R10914)

Substrates:
  hydroxylamine; O2; ferricytochrome c; nitroxyl; ferrocytochrome c; H+

Products:
  nitrite; H2O; H+; nitroxyl; ferrocytochrome c; ferricytochrome c

Pathways:
  Nitrogen metabolism (map00910)

Comment:
  The enzyme from the heterotrophic nitrifying bacterium Paracoccus denitrificans contains three to five non-heme, non-iron-sulfur iron atoms and interacts with cytochrome c556 and pseudoazurin [2,3]. Under anaerobic conditions in vitro only nitrous oxide is formed [3]. Presumably nitroxyl is released and combines with a second nitroxyl to give nitrous oxide and water. When oxygen is present, nitrite is formed.

History:
  EC 1.7.3.6 created 1972 as EC 1.7.3.4, part transferred 2013 to EC 1.7.3.6, modified 2015

References:
  Kurokawa M Fukumori Y and Yamanaka T. A hydroxylamine - cytochrome c reductase occurs in the heterotrophic nitrifier Arthrobacter globiformis. Plant Cell Physiol 26:1439-1442 (1985)
  Wehrfritz JM et al. Purification of hydroxylamine oxidase from Thiosphaera pantotropha. Identification of electron acceptors that couple heterotrophic nitrification to aerobic denitrification. FEBS Lett 335:246-50 (1993) PMID:8253206
  Moir JW et al. The biochemical characterization of a novel non-haem-iron hydroxylamine oxidase from Paracoccus denitrificans GB17. Biochem J 319 ( Pt 3):823-7 (1996) PMID:8920986
  Wehrfritz J et al. Hydroxylamine oxidation in heterotrophic nitrate-reducing soil bacteria and purification of a hydroxylamine-cytochrome c oxidoreductase from a Pseudomonas species. Arch Microbiol 166:421-4 (1996) PMID:9082922
